A KEGG ortholog group

[Functional classification]
* KEGG Orthology (KO) > Not Included in Pathway or Brite > Unclassified: metabolism > Energy metabolism

The ortholog described above: energy-converting hydrogenase A subunit Q
KEGG ortholog K14108
Symbol: ehaQ

[Cross-references]
* COG: COG1145

[References]
* Thauer RK et al. Methanogenic archaea: ecologically relevant differences in energy conservation. Nat Rev Microbiol 6:579-91 (2008) doi:10.1038/nrmicro1931
* Tersteegen A and Hedderich R. Methanobacterium thermoautotrophicum encodes two multisubunit membrane-bound [NiFe] hydrogenases. Transcription of the operons and sequence analysis of the deduced proteins. Eur J Biochem 264:930-43 (1999) doi:10.1046/j.1432-1327.1999.00692.x
* Anderson I et al. Genomic characterization of methanomicrobiales reveals three classes of methanogens. PLoS One 4:e5797 (2009) doi:10.1371/journal.pone.0005797
